Extinction-dependent network of genes in morphine-treated rats
Neuroplasticity transcript profile of the ventral striatum in the extinction of opioid-induced conditioned place preference. Freddyson J. Martínez-Rivera, et al. Neurobiol Learn Mem. ;163:107031-107031. PMC6689252, F6

(A) Network of genes associated in morphine/extinction (score of 9; network associated to behavior, cell-to-cell signaling and interaction and nervous system development and function), (B) morphine/extinction-resistant (score of 9; network associated to cell-mediated immune response, cellular movement, hematological system development and function (C) morphine/sham-extinction groups (score of 25; network associated to behavior, cell-to-cell signaling and interaction, cell morphology, nervous system development and function). All measures were obtained using Ingenuity Pathway Analysis (IPA). Direct interactions are represented as solid lines, whereas indirect interactions appear as dotted lines. Upregulated and downregulated genes are represented by green and red lines, respectively.

Automatic matches of the figure's words to Homo sapiens gene names (unchecked): GAP43, ZDHHC8, FLNB, PER2, RHEB, MAG, ADCYAP1R1, TRPC3, B4GALT6, PARG, ASAH2, REL, CCL27, DEFB114, MMD, KLB, EMCN, TRPM4, RASGRP4, CHAT, GFRA2, GMFG, FUT4, CREM, NTF3, VTCN1, CYP46A1, SLC30A3, GRIA4, PEBP4, NTRK2, SHE, CNR1, PRKG1, DRD2, OPRD1
